Complex: AR-NCOA2 complex
Species: Homo sapiens
Database: CORUM
Description: In mice, Ncoa2 (Grip1) interacts directly and ligand-dependently with the androgen receptor (AR) to enhance AR-mediated transcription.
Functions: nucleus; response to testosterone; positive regulation of DNA-templated transcription; cellular response to steroid hormone stimulus
Drugs: Using luciferase reporter gene assays, it was shown that the (non-FDA approved drug) DHT increases the transcription activity of the Ar-Ncoa2 complex (PMID: 10454563). Using ChIP assays in LNCaP cells, it was shown that testosterone, testosterone undecanoate, testosterone cypionate and testosterone enantate increase formation of the Ar-Ncoa2 complex (PMID: 15308689).
Cell line: COS-1 cells
Purification: nuclear translocation assay
Reference: PMID 8670870

Subunits (2):
- AR (androgen receptor): Androgen receptor
- NCOA2 (nuclear receptor coactivator 2): Nuclear receptor coactivator 2
